GOLM1 (golgi membrane protein 1)
Signalling relations curated in SPIKE. Organism: Homo sapiens.

Upstream: MYC activates (+) GOLM1 by transcription regulation. MYC putative target genes [Zeller 2006, PMID 17093053]
Interacts with: RPA2 (IP) [PMID 16169070]; ELAC2 (IP) [PMID 16169070]; DEXI (Y2H) [PMID 16169070]; RACK1 (IP) [PMID 16169070]; SLC40A1 (IP) [PMID 16169070]; RELA (Y2H) [PMID 16169070]; NIPSNAP3A (IP) [PMID 16169070]; LSM12 (Y2H) [PMID 17145710]; FTH1 (IP) [PMID 16169070]; FLOT1 (IP) [PMID 16169070]; C1orf174 (Y2H) [PMID 16169070, 17145710]; RPL13A (IP) [PMID 16169070]; EIF3J (IP) [PMID 16169070]; GEMIN7 (IP) [PMID 16169070]; DCTN2 (IP) [PMID 16169070]; EFTUD2 (IP) [PMID 16169070]; SYT1 (IP) [PMID 16169070]; MED22 (IP) [PMID 16169070]; ZFAND3 (IP) [PMID 16169070]; DCK (IP) [PMID 16169070]; B3GNT4 (IP) [PMID 16169070]; CIAO1 (IP) [PMID 16169070]; EIF2B3 (IP) [PMID 16169070]; CLK1 (IP) [PMID 16169070]; NRSN2 (Y2H) [PMID 16169070, 17145710]
Interacts with: GRIK2 (Y2H) [PMID 16169070]; GRIK5 (IP) [PMID 16169070]